# mucC regulon

Organism: Pseudomonas aeruginosa PAO1
Source: Abasy Atlas

Repressed targets (1):
- algU (PA0762), RNA polymerase sigma factor AlgU: strong evidence

Regulator gene: PA0765, positive regulator for alginate biosynthesis MucC
